Col6a1 mouse PMID:19519726
Organism: Mus musculus
Type: Gene Ontology causal activity model
Gene products: Col6a1

Activities:
1. activity of Col6a1 [PMID 19519726]
   occurs in: skeletal muscle [PMID 19519726]
   is causally upstream of or within mitochondrial depolarization [PMID 19519726]
2. activity of Col6a1 [PMID 19519726]
   is causally upstream of or within mitochondrial transmembrane transport [PMID 19519726]
3. activity of Col6a1 [PMID 19519726]
   is causally upstream of or within mitochondrion organization [PMID 19519726]
4. activity of Col6a1 [PMID 19519726]
   is causally upstream of or within muscle cell apoptotic process [PMID 19519726]
5. activity of Col6a1 [PMID 19519726]
   is causally upstream of or within response to xenobiotic stimulus [PMID 19519726]